Col3a1 mouse
GO-CAM causal activity model. Organism: Mus musculus.
Gene products: Adamts12, Adamts7, Col1a1, Col1a2, Col3a1, Col6a3, Egr2, Lpar3

Activities:
1. activity of Col3a1 [mutant phenotype: PMID 31655293]
   occurs in: articular cartilage [PMID 31655293]
   part of: collagen fibril organization [PMID 31655293]; chondrocyte differentiation [PMID 31655293]; extracellular matrix organization [PMID 31655293]; cartilage development [PMID 31655293]

2. activity of Adamts7 [genetic interaction: PMID 29618652]
   part of: ossification involved in bone maturation (occurs in meniscus of knee) [PMID 29618652]; ossification involved in bone maturation (occurs in ligament) [PMID 29618652]; ossification (occurs in skeletal muscle) [PMID 29618652]; proteoglycan metabolic process (part of collagen fibril organization (part of ossification involved in bone maturation (occurs in hindlimb tendon))) [PMID 29618652]; chondrocyte differentiation [PMID 29618652]

3. activity of Adamts12 [genetic interaction: PMID 29618652]
   part of: ossification involved in bone maturation (occurs in meniscus of knee) [PMID 29618652]; ossification involved in bone maturation (occurs in ligament) [PMID 29618652]; ossification (occurs in skeletal muscle) [PMID 29618652]; proteoglycan metabolic process (part of collagen fibril organization (part of ossification involved in bone maturation (occurs in hindlimb tendon))) [PMID 29618652]; chondrocyte differentiation [PMID 29618652]

4. activity of Col3a1 [mutant phenotype: PMID 17960558]
   part of: gene expression (input Col1a1) [PMID 17960558]; fibroblast proliferation (occurs in dermis) [PMID 17960558]; multicellular organism growth [PMID 17960558]; endochondral bone morphogenesis [PMID 17960558]; lung development [PMID 17960558]

5. activity of Col3a1 [mutant phenotype: PMID 31655293]
   occurs in: meniscus of knee [PMID 31655293]
   part of: collagen fibril organization [PMID 31655293]; extracellular matrix organization [PMID 31655293]; limb joint morphogenesis [PMID 31655293]

6. activity of Col3a1 [mutant phenotype: PMID 24820199]
   part of: skin development [PMID 24820199]; transforming growth factor beta1 production [PMID 24820199]; elastic fiber assembly (occurs in dermis) [PMID 24820199]; collagen fibril organization [PMID 24820199]

7. activity of Col3a1 [mutant phenotype: PMID 25330296]
   part of: extracellular matrix organization [PMID 25330296]; skin development [PMID 25330296]; in utero embryonic development [PMID 25330296]; gene expression (input Col1a1; input Col3a1) [PMID 25330296]

8. activity of Col3a1 [mutant phenotype: PMID 22235340]
   part of: layer formation in cerebral cortex [PMID 22235340]; basement membrane organization [PMID 22235340]; neuron migration [PMID 22235340]

9. activity of Col3a1 [mutant phenotype: PMID 20587693]
   part of: collagen fibril organization (occurs in abdominal aorta) [PMID 20587693]; aorta development [PMID 20587693]; digestive tract development [PMID 20587693]

10. activity of Col3a1 [direct assay: PMID 32979396]
   occurs in: cornea [PMID 32979396]
   part of: response to wounding [PMID 32979396]

11. activity of Col3a1 [mutant phenotype: PMID 29551664]
   part of: collagen fibril organization (part of tissue homeostasis (occurs in vascular system); occurs in vascular system) [PMID 29551664]; collagen fibril organization (part of tissue homeostasis (occurs in dermis); occurs in dermis) [PMID 29551664]

12. activity of Egr2 [mutant phenotype: PMID 25344368]
   part of: gene expression (occurs in semilunar valve; input Col1a1; input Col1a2; input Col3a1) [PMID 25344368]; aorta development [PMID 25344368]

13. activity of Lpar3 [mutant phenotype: PMID 20864640]
   part of: gene expression (input Col1a1; input Col1a2; input Col3a1; input Col6a3) [PMID 20864640]

14. activity of Col3a1 [mutant phenotype: PMID 21071432]
   part of: aorta development [PMID 21071432]

15. activity of Col3a1 [mutant phenotype: PMID 23630948]
   part of: response to angiotensin (part of aorta development) [PMID 23630948]